MNXR169672: reaction in the MetaNetX namespace

Reaction: octadecanoyl-CoA + glycine = H(+) + CoA + N-octadecanoylglycine
Mass and charge balanced.
Compounds:
- octadecanoyl-CoA (MNXM1104352; chebi:57394), C39H66N7O17P3S, charge -4, SMILES CCCCCCCCCCCCCCCCCC(=O)SCCNC(=O)CCNC(=O)[C@H](O)C(C)(C)COP(=O)([O-])OP(=O)([O-])OC[C@H]1O[C@@H](N2C=NC3=C2N=CN=C3N)[C@H](O)[C@@H]1OP(=O)([O-])[O-]
- glycine (MNXM29; chebi:57305), C2H5NO2, charge 0, SMILES [NH3+]CC(=O)[O-]
- H(+) (MNXM1; mnx:PROTON), H, charge 1, SMILES [H+]
- CoA (MNXM727276; chebi:57287), C21H32N7O16P3S, charge -4, SMILES CC(C)(COP(=O)([O-])OP(=O)([O-])OC[C@H]1O[C@@H](N2C=NC3=C2N=CN=C3N)[C@H](O)[C@@H]1OP(=O)([O-])[O-])[C@@H](O)C(=O)NCCC(=O)NCCS
- N-octadecanoylglycine (MNXM82719; chebi:134041), C20H38NO3, charge -1, SMILES CCCCCCCCCCCCCCCCCC(=O)NCC(=O)[O-]

The same reaction in each source database:
- Rhea 51368: octadecanoyl-CoA + glycine = N-octadecanoylglycine + CoA + H(+)
